# 4-Deoxy-L-erythro-hex-4-enopyranuronate
KEGG compound C22713
Also called: 4,5-Unsaturated D-mannuronate; 4,5-Unsaturated L-guluronate

Properties
* Formula: C6H8O6
* Exact mass: 176.0321
* Mol weight: 176.1241

Reactions
* 4-Deoxy-L-erythro-hex-4-enopyranuronate <=> (4S,5S)-4,5-Dihydroxy-2,6-dioxohexanoate (R13197, EC 4.2.99.25)

Cross-references
* PDB-CCD: MAW[PDBj]
